iECO111_1330: Translation
Organism: Escherichia coli O111:H- str. 11128
1 reaction and 1 gene.

1. Pseudouridylate synthase (PSUDS)
   2 H+ + Alpha-D-Ribose 5-phosphate + Uracil → H2O + Pseudouridine 5 phosphate C9H11N2O9P  (cytosol)
   Genes: rluD [ECO111_3316]